Type: protein
Organism: Homo sapiens

Curated causal relations that act on it:
1. Ub:E1 (UBA1 substrate) (complex: UBA1, Ubiquitin) up-regulates the activity of [this protein] by ubiquitination.
  Evidence (PMID 34199813; Homo sapiens): The ubiquitination process is mediated sequentially by three classes of enzymes consisting of a Ub-activating enzyme E1, a Ub-conjugating enzyme E2, and a Ub ligase E3. Ub is first activated by E1 in an adenosine 5′-triphosphate (ATP)-dependent manner t
2. Ub:E1 (UBA6 substrate) (complex: UBA6, Ubiquitin) up-regulates the activity of [this protein] by ubiquitination.
  Evidence (PMID 34199813; Homo sapiens): The ubiquitination process is mediated sequentially by three classes of enzymes consisting of a Ub-activating enzyme E1, a Ub-conjugating enzyme E2, and a Ub ligase E3. Ub is first activated by E1 in an adenosine 5′-triphosphate (ATP)-dependent manner t

Regulated entity: UBE2U
Identifier: Q5VVX9
Protein name: Ubiquitin-conjugating enzyme E2 U